MNXR105885: Y+LAT2 Utilized transport

Reaction: L-valine [side 1] + Na(+) [side 1] + L-ornithine [side 2] = L-valine [side 2] + Na(+) [side 2] + L-ornithine [side 1]
Mass and charge balanced. Transport between compartments.
Compounds:
- L-valine (MNXM199; chebi:57762), C5H11NO2, charge 0, SMILES CC(C)[C@H]([NH3+])C(=O)[O-]
- Na(+) (MNXM27; chebi:29101), Na, charge 1, SMILES [Na+]
- L-ornithine (MNXM741175; chebi:46911), C5H13N2O2, charge 1, SMILES [NH3+]CCC[C@H]([NH3+])C(=O)[O-]

The same reaction in each source database:
- BiGG r1974 (Y+LAT2 Utilized transport): Sodium [cytosol] + L-Valine [cytosol] + Ornithine [extracellular] = Ornithine [cytosol] + Sodium [extracellular] + L-Valine [extracellular]
- VMH r1974: Sodium [extracellular] + Ornithine [cytosol] + L-valine [extracellular] => Sodium [cytosol] + Ornithine [extracellular] + L-valine [cytosol]
